Possible Homo sapiens genes, matched automatically to the figure's text: SIRT1, PC, AIDA

Caption: Schematic diagram of PARP activation in inflammatory signaling. Experiments in cultured microglia and astrocytes indicate that binding of TNFα to its receptor, TNFR1, leads to calcium influx and activation of phosphatidylcholine (PC)-specific phospholipase C (PC-PLC), resulting in formation of diacylglycerol (DAG) and downstream action of the MEK1/2-ERK1/2 pathway. ERK2 phosphorylation of PARP-1 increases PARP-1 activity, which then facilitates activation of NF-κB transcription. One possible mechanism whereby PARP-1 facilitates NF-κB transcription is by depleting NAD+, which is also used as a substrate by sirtuin-1. Sirtuin-1 normally keeps the P65 subunit of NF-κB deacetylated, but a decrease in sirtuin-1 activity will result in acetylated P65, which enables NF-κB transcription. [Adapted, with permission, from Vuong et al. () and Kaupinnen et al. ()].
Paper: Targeting Parthanatos in Ischemic Stroke. Raymond C. Koehler, et al. Front Neurol. 2021;12:662034. PMC8131834, F2
Pathway figure: Targeting Parthanatos in Ischemic Stroke
